Protoporphyrin-IX biosynthesis in Salmonella newport (strain SL254)

Class: Porphyrin-containing compound metabolism

Sub-pathway: 5-aminolevulinate from L-glutamyl-tRNA(Glu)
Step 1 of 2: Glutamyl-tRNA reductase, gene hemA (SNSL254_A1908), UniProt B4SUG3, EC 1.2.1.70
  (S)-4-amino-5-oxopentanoate + tRNA(Glu) + NADP(+) = L-glutamyl-tRNA(Glu) + NADPH + H(+) [RHEA:12344]
  Function: Catalyzes the NADPH-dependent reduction of glutamyl-tRNA(Glu) to glutamate 1-semialdehyde (GSA).
  Evidence for the pathway: by sequence model
Step 2 of 2: Glutamate-1-semialdehyde 2,1-aminomutase, gene hemL (SNSL254_A0223), UniProt B4SUY4, EC 5.4.3.8
  (S)-4-amino-5-oxopentanoate = 5-aminolevulinate [RHEA:14265]
  Cofactors: pyridoxal 5'-phosphate
  Location: Cytoplasm
  Evidence for the pathway: by sequence model

Sub-pathway: coproporphyrinogen-III from 5-aminolevulinate
Step 4 of 4: Uroporphyrinogen decarboxylase, gene hemE (SNSL254_A4500), UniProt B4T0Z9, EC 4.1.1.37
  uroporphyrinogen III + 4 H(+) = coproporphyrinogen III + 4 CO2 [RHEA:19865]
  Location: Cytoplasm
  Evidence for the pathway: by sequence model

Sub-pathway: protoporphyrinogen-IX from coproporphyrinogen-III (O2 route)
Step 1 of 1: Oxygen-dependent coproporphyrinogen-III oxidase, gene hemF (SNSL254_A2645), UniProt B4T0I0, EC 1.3.3.3
  coproporphyrinogen III + O2 + 2 H(+) = protoporphyrinogen IX + 2 CO2 + 2 H2O [RHEA:18257]
  Cofactors: a divalent metal cation
  Location: Cytoplasm
  Evidence for the pathway: by sequence model
